Pyridoxal 5'-phosphate salvage in Acinetobacter baumannii (strain AYE)

Class: Cofactor metabolism

Sub-pathway: pyridoxal 5'-phosphate from pyridoxamine 5'-phosphate
Step 1 of 1: Pyridoxine/pyridoxamine 5'-phosphate oxidase, gene pdxH (ABAYE0168), UniProt B0V9C9, EC 1.4.3.5
  pyridoxamine 5'-phosphate + O2 + H2O = pyridoxal 5'-phosphate + H2O2 + NH4(+) [RHEA:15817]
  pyridoxine 5'-phosphate + O2 = pyridoxal 5'-phosphate + H2O2 [RHEA:15149]
  Cofactors: FMN
  Function: Catalyzes the oxidation of either pyridoxine 5'-phosphate (PNP) or pyridoxamine 5'-phosphate (PMP) into pyridoxal 5'-phosphate (PLP).
  Evidence for the pathway: by sequence model

Sub-pathway: pyridoxal 5'-phosphate from pyridoxine 5'-phosphate
Step 1 of 1: Pyridoxine/pyridoxamine 5'-phosphate oxidase, gene pdxH (ABAYE0168), UniProt B0V9C9, EC 1.4.3.5
  pyridoxamine 5'-phosphate + O2 + H2O = pyridoxal 5'-phosphate + H2O2 + NH4(+) [RHEA:15817]
  pyridoxine 5'-phosphate + O2 = pyridoxal 5'-phosphate + H2O2 [RHEA:15149]
  Cofactors: FMN
  Evidence for the pathway: by sequence model
